Curated lipid reactions of one Mus musculus enzyme (SwissLipids):

1. 1,2-diacyl-sn-glycero-3-phospho-L-serine => 1,2-diacyl-sn-glycero-3-phospho-L-serine (RHEA:38664)
2. Galactosyl ceramide (d18:1(4E)) => Galactosyl ceramide (d18:1(4E)) (RHEA:38900)
3. 1,2-diacyl-sn-glycero-3-phosphocholine <= 1,2-diacyl-sn-glycero-3-phosphocholine (RHEA:38573)

Together, these records describe Ano7 (Anoctamin-7, Q14AT5), Mus musculus.